Reaction: 26-hydroxycholesterol = tomatidine
Not balanced or not checked.

The same reaction in each source database:
- ModelSEED: 26-Hydroxycholesterol = Tomatidine

Names: R08507

Source identifiers: ModelSEED rxn12150
MetaNetX MNXR196144
